A KEGG ortholog group

[Functional classification]
* KEGG Orthology (KO) > Not Included in Pathway or Brite > Unclassified: metabolism > Enzymes with EC numbers

Name of this ortholog: peptidoglycan-N-acetylmuramic acid deacetylase
KEGG ortholog K01567
Symbol: pdaA
EC: 3.5.1.-

[Genes in model organisms]
* Bacillus subtilis subsp. subtilis 168: pdaA

[Cross-references]
* COG: COG0726

[References]
* Fukushima T et al. A polysaccharide deacetylase homologue, PdaA, in Bacillus subtilis acts as an N-acetylmuramic acid deacetylase in vitro. J Bacteriol 187:1287-92 (2005) PMID:15687192
